MNXR159337: 2-lysophosphatidylcholine O-acyl transferase (18:0/14:0)

Reaction: 1-18:0-2-lysophosphatidylcholine (MNXM1091651) + tetradecanoyl-CoA (MNXM1104283) = Phosphatidylcholine(18:0/14:0) (MNXM1093748) + CoA (MNXM727276)
Not balanced or not checked.

The same reaction in each source database:
- BiGG LPCAT_STC_MYRS_sn2_c (2-lysophosphatidylcholine O-acyl transferase (18:0/14:0)): Coenzyme A + Phosphatidylcholine(18:0/14:0) = Tetradecanoyl-CoA (n-C14:0CoA) + 1-18:0-2-lysophosphatidylcholine
